MNXR201419: reaction in the MetaNetX namespace

Reaction: cholesteryl 3-beta-D-galactoside + N-dodecanoylsphing-4-enine = 1-(beta-D-galactosyl)-N-dodecanoylsphing-4-enine + cholesterol
Mass and charge balanced.
Compounds:
- cholesteryl 3-beta-D-galactoside (MNXM1131786; chebi:189066), C33H56O6, charge 0, SMILES CC(C)CCC[C@@H](C)[C@H]1CC[C@H]2[C@@H]3CC=C4C[C@@H](O[C@@H]5O[C@H](CO)[C@H](O)[C@H](O)[C@H]5O)CC[C@]4(C)[C@H]3CC[C@]12C
- N-dodecanoylsphing-4-enine (MNXM46112; chebi:72956), C30H59NO3, charge 0, SMILES CCCCCCCCCCCCC/C=C/[C@@H](O)[C@H](CO)NC(=O)CCCCCCCCCCC
- 1-(beta-D-galactosyl)-N-dodecanoylsphing-4-enine (MNXM152669; chebi:73432), C36H69NO8, charge 0, SMILES CCCCCCCCCCCCC/C=C/[C@@H](O)[C@H](CO[C@@H]1O[C@H](CO)[C@H](O)[C@H](O)[C@H]1O)NC(=O)CCCCCCCCCCC
- cholesterol (MNXM726122; chebi:16113), C27H46O, charge 0, SMILES CC(C)CCC[C@@H](C)[C@H]1CC[C@H]2[C@@H]3CC=C4C[C@@H](O)CC[C@]4(C)[C@H]3CC[C@]12C

The same reaction in each source database:
- Rhea 70255: 1-(beta-D-galactosyl)-N-dodecanoylsphing-4-enine + cholesterol = cholesteryl 3-beta-D-galactoside + N-dodecanoylsphing-4-enine
